# gamma-glutamyl-gamma-aminobutyrate hydrolase
EC 3.5.1.94
Class: Hydrolases > Acting on carbon-nitrogen bonds, other than peptide bonds > In linear amides
Systematic name: 4-(gamma-L-glutamylamino)butanoate amidohydrolase
Also called: gamma-glutamyl-GABA hydrolase; PuuD; YcjL; 4-(gamma-glutamylamino)butanoate amidohydrolase; 4-(L-gamma-glutamylamino)butanoate amidohydrolase

Reaction:
4-(gamma-L-glutamylamino)butanoate + H2O = 4-aminobutanoate + L-glutamate

Reactions in KEGG:
4-(L-gamma-Glutamylamino)butanoate + H2O <=> 4-Aminobutanoate + L-Glutamate (R07419)

Substrates:
4-(gamma-L-glutamylamino)butanoate; H2O

Products:
4-aminobutanoate; L-glutamate

Pathways:
Arginine and proline metabolism (map00330)
Metabolic pathways (map01100)

Comment:
Forms part of a putrescine-utilizing pathway in Escherichia coli, in which it has been hypothesized that putrescine is first glutamylated to form gamma-glutamylputrescine, which is oxidized to 4-(gamma-glutamylamino)butanal and then to 4-(gamma-glutamylamino)butanoate. The enzyme can also catalyse the reactions of EC 3.5.1.35 (D-glutaminase) and EC 3.5.1.65 (theanine hydrolase).

Orthologs:
gamma-glutamyl-gamma-aminobutyrate hydrolase (puuD, K09473): E. coli puuD

History:
EC 3.5.1.94 created 2006, modified 2011

References:
Kurihara S et al. A novel putrescine utilization pathway involves gamma-glutamylated intermediates of Escherichia coli K-12. J Biol Chem 280:4602-8 (2005) PMID:15590624
